MMP12 (matrix metallopeptidase 12 (macrophage elastase))
Signalling relations curated in SPIKE. Organism: Homo sapiens.

Member of: MMPs (family)